Ligand: Col15a1
Organism: Mus musculus
Protein name: Collagen alpha-1(XV) chain

Receptors in cell-cell communication lists:
- Itga1+Itgb1: listed by LIANA mouse consensus
- Itga10+Itgb1: listed by LIANA mouse consensus
- Itga11+Itgb1: listed by LIANA mouse consensus
- Itga2+Itgb1: listed by LIANA mouse consensus